AIP (cpd23144) in ModelSEED biochemistry

formula C49H81O14P2, charge -3, mass 958.0; SMILES CC(C)=CCC/C(C)=C/CC/C(C)=C/CC/C(C)=C/COC[C@@H](COP(=O)([O-])O[C@@H]1[C@H](O)[C@H](OP(=O)([O-])[O-])[C@@H](O)[C@H](O)[C@H]1O)OC/C=C(\C)CC/C=C(\C)CC/C=C(\C)CCC=C(C)C; InChIKey MVYILDHASNXKNO-IAPFVRBOSA-K

Synonyms: 2,3-bis-O-geranylgeranyl-sn-glycero-1-phospho-1'-myo-inositol 3-phosphate; archaetidylinositol 3-phosphate; archaetidylinositol phosphate; unsaturated archaetidylinositol 3-phosphate; unsaturated archaetidylinositol phosphate

MetaCyc CPD-11917

Formed in:
- H2O [inside] + ATP [inside] + AIP [inside] => ADP [inside] + Phosphate [inside] + H+ [inside] + AIP [outside] (rxn18194, EC 3.6.3.1)
- Inositol 3-phosphate + CDP-2,3-bis-O-(geranylgeranyl)-sn-glycerol <=> CMP + H+ + AIP (rxn21230)
Consumed in:
- H2O + AIP => Phosphate + AI (rxn21232)